MNXR158493: Stearoyl Coenzyme A 9-Desaturase

Reaction: octadecanoyl-CoA + H(+) + O2 + NADPH = NADP(+) + (13Z)-octadecenoyl-CoA(4-) + 2 H2O
Mass and charge balanced.
Compounds:
- octadecanoyl-CoA (MNXM1104352; chebi:57394), C39H66N7O17P3S, charge -4, SMILES CCCCCCCCCCCCCCCCCC(=O)SCCNC(=O)CCNC(=O)[C@H](O)C(C)(C)COP(=O)([O-])OP(=O)([O-])OC[C@H]1O[C@@H](N2C=NC3=C2N=CN=C3N)[C@H](O)[C@@H]1OP(=O)([O-])[O-]
- H(+) (MNXM1; mnx:PROTON), H, charge 1, SMILES [H+]
- O2 (MNXM735438; chebi:15379), O2, charge 0, SMILES O=O
- NADPH (MNXM738702; chebi:57783), C21H26N7O17P3, charge -4, SMILES NC(=O)C1=CN([C@@H]2O[C@H](COP(=O)([O-])OP(=O)([O-])OC[C@H]3O[C@@H](N4C=NC5=C4N=CN=C5N)[C@H](OP(=O)([O-])[O-])[C@@H]3O)[C@@H](O)[C@H]2O)C=CC1
- NADP(+) (MNXM5; chebi:58349), C21H25N7O17P3, charge -3, SMILES NC(=O)C1=CC=C[N+]([C@@H]2O[C@H](COP(=O)([O-])OP(=O)([O-])OC[C@H]3O[C@@H](N4C=NC5=C4N=CN=C5N)[C@H](OP(=O)([O-])[O-])[C@@H]3O)[C@@H](O)[C@H]2O)=C1
- (13Z)-octadecenoyl-CoA(4-) (MNXM744513; chebi:232446), C39H64N7O17P3S, charge -4, SMILES CCCC/C=C\CCCCCCCCCCCC(=O)SCCNC(=O)CCNC(=O)[C@H](O)C(C)(C)COP(=O)([O-])OP(=O)([O-])OC[C@H]1O[C@@H](N2C=NC3=C2N=CN=C3N)[C@H](O)[C@@H]1OP(=O)([O-])[O-]
- H2O (WATER; mnx:WATER), H2O, charge 0, SMILES [H]O[H]

The same reaction in each source database:
- BiGG HMR_2292 (Stearoyl Coenzyme A 9-Desaturase): 2 H2O H2O + Nicotinamide adenine dinucleotide phosphate + 13Z-Octadecenoyl Coenzyme A = H+ + Nicotinamide adenine dinucleotide phosphate - reduced + O2 O2 + Stearoyl-CoA (n-C18:0CoA)
- VMH HMR_2292: O2 + h + Nicotinamide adenine dinucleotide phosphate - reduced + Stearoyl-CoA (n-C18:0CoA) => 2 Water + Nicotinamide adenine dinucleotide phosphate + 13Z-Octadecenoyl Coenzyme A
